PhnF regulon
Rhizobium leguminosarum bv. viciae 3841, RegPrecise 3

Biological process: Phosphonate utilization
Regulator family: GntR/Others
Regulator locus tag: RL0178
Regulog: PhnF - Rhizobiales
Regulator type: Transcription factor
Regulation mode: repressor
Size: 9 genes in 2 operons
Method: comparative genomics reconstruction; positions are relative to the first gene's start codon

Regulated operons:
- phnG-phnH-phnI-phnJ-phnK-phnL-phnO-phnC. Site: TTGTCTATATCAATAGACAT at -36 (score 6.4). Genes: phnG (RL0177): Methylphosphonate degradation complex, carbon-phosphorus lyase subunit PhnG; phnH (RL0176): Methylphosphonate degradation complex, carbon-phosphorus lyase subunit PhnH; phnI (RL0175): Methylphosphonate degradation complex, carbon-phosphorus lyase subunit PhnI; phnJ (RL0174): Methylphosphonate degradation complex, carbon-phosphorus lyase subunit PhnJ; phnK (RL0173): Methylphosphonate degradation complex, carbon-phosphorus lyase subunit PhnK; phnL (RL0172): Methylphosphonate degradation complex, carbon-phosphorus lyase subunit PhnL; phnO (RL0171): Aminoalkylphosphonic acid N-acetyltransferase; phnC (RL0170): Phosphonate ABC transporter ATP-binding protein (TC 3.A.1.9.1).
- phnF. Site: ATGTCTATTGATATAGACAA at -101 (score 6.4). Genes: phnF (RL0178): Transcriptional regulator for phosphonate utilization, GntR family.
